Curated chemical-gene interactions, Comparative Toxicogenomics Database (part 5 of 12)
Organism: Homo sapiens

- [the compound results in increased abundance of Air Pollutants] which results in decreased expression of COXFA4L3 mRNA (PMID 38245732)
- [the compound results in increased abundance of Air Pollutants] which results in decreased expression of CPD mRNA (PMID 38245732)
- [the compound results in increased abundance of Air Pollutants] which results in increased expression of CPLANE2 mRNA (PMID 38245732)
- [the compound results in increased abundance of Air Pollutants] which results in increased expression of CPNE2 mRNA (PMID 38245732)
- [the compound results in increased abundance of Air Pollutants] which results in decreased expression of CPS1 mRNA (PMID 38245732)
- [the compound results in increased abundance of Air Pollutants] which results in increased expression of CRACDL mRNA (PMID 38245732)
- [the compound results in increased abundance of Air Pollutants] which results in increased expression of CRACR2B mRNA (PMID 38245732)
- [the compound results in increased abundance of Air Pollutants] which results in increased expression of CREB3 mRNA (PMID 38245732)
- [the compound results in increased abundance of Air Pollutants] which results in increased expression of CREB3L1 mRNA (PMID 38245732)
- [the compound results in increased abundance of Air Pollutants] which results in increased expression of CRIP1 mRNA (PMID 38245732)
- [the compound results in increased abundance of Air Pollutants] which results in increased expression of CRIP2 mRNA (PMID 38245732)
- [the compound results in increased abundance of Air Pollutants] which results in increased expression of CRKL mRNA (PMID 38245732)
- [the compound results in increased abundance of Air Pollutants] which results in decreased expression of CRLS1 mRNA (PMID 38245732)
- [the compound results in increased abundance of Air Pollutants] which results in decreased expression of CROT mRNA (PMID 38245732)
- [the compound results in increased abundance of Air Pollutants] which results in decreased expression of CRTAP mRNA (PMID 38245732)
- [[Coal results in increased abundance of the compound] which results in increased abundance of Air Pollutants] which results in increased expression of CRYBB3 mRNA (PMID 26468118)
- Decitabine inhibits the reaction [the compound results in decreased expression of CSF1R mRNA] (PMID 21095227)
- the compound inhibits the reaction [Poly I-C results in increased secretion of CSF2 protein] (PMID 35817128)
- [the compound results in increased abundance of Air Pollutants] which results in decreased expression of CSF2 mRNA (PMID 38245732)
- the compound results in increased expression of and results in increased secretion of CSF2 protein (PMID 28572013)
- Decitabine inhibits the reaction [the compound results in decreased expression of CSF2RB mRNA] (PMID 21095227)
- [[Coal results in increased abundance of the compound] which results in increased abundance of Air Pollutants] which results in increased expression of CSF3R mRNA (PMID 26468118)
- [[Coal results in increased abundance of the compound] which results in increased abundance of Air Pollutants] which results in increased expression of CSNK1A1L mRNA (PMID 26468118)
- [the compound results in increased abundance of Air Pollutants] which results in increased expression of CSPP1 mRNA (PMID 38245732)
- [the compound results in increased abundance of Air Pollutants] which results in increased expression of CST1 mRNA (PMID 38245732)
- [[Coal results in increased abundance of the compound] which results in increased abundance of Air Pollutants] which results in increased expression of CST4 mRNA (PMID 26468118)
- [the compound results in increased abundance of Air Pollutants] which affects the expression of CST6 mRNA (PMID 38245732)
- [the compound results in increased abundance of Air Pollutants] which results in decreased expression of CSTA mRNA (PMID 38245732)
- [the compound results in increased abundance of Air Pollutants] which results in increased expression of CSTPP1 mRNA (PMID 38245732)
- [the compound results in increased abundance of Air Pollutants] which results in decreased expression of CTDSPL mRNA (PMID 38245732)
- Decitabine inhibits the reaction [the compound results in decreased expression of CTHRC1 mRNA] (PMID 21095227)
- [[Coal results in increased abundance of the compound] which results in increased abundance of Air Pollutants] which results in decreased expression of CTNNAL1 mRNA (PMID 26468118)
- [the compound results in increased abundance of Air Pollutants] which results in increased expression of CTXN1 mRNA (PMID 38245732)
- [the compound results in increased abundance of Air Pollutants] which results in decreased expression of CWC15 mRNA (PMID 38245732)
- [the compound results in increased abundance of Air Pollutants] which results in decreased expression of CXCL1 mRNA (PMID 38245732)
- the compound inhibits the reaction [Poly I-C results in increased expression of CXCL10 protein] (PMID 28572013)
- the compound inhibits the reaction [Poly I-C results in increased secretion of CXCL10 protein] (PMID 35817128)
- [the compound results in increased abundance of Particulate Matter] which results in decreased expression of CXCL10 protein (PMID 30360637)
- 2-methyl-2H-pyrazole-3-carboxylic acid (2-methyl-4-o-tolylazophenyl)amide inhibits the reaction [the compound results in increased expression of CXCL8 protein] (PMID 27836898)
- [[Coal results in increased abundance of the compound] which results in increased abundance of Air Pollutants] which results in increased expression of CXCL8 mRNA (PMID 26468118)
- Cytochalasin D inhibits the reaction [the compound results in increased expression of CXCL8 mRNA] (PMID 23670201)
- Cytochalasin D inhibits the reaction [the compound results in increased secretion of CXCL8 protein] (PMID 23670201)
- pyrazolanthrone inhibits the reaction [the compound results in increased expression of CXCL8 protein] (PMID 27836898)
- RELA protein affects the reaction [the compound analog results in increased expression of CXCL8 mRNA] (PMID 28185985)
- RELA protein affects the reaction [the compound analog results in increased expression of CXCL8 protein] (PMID 28185985)
- RELA protein affects the reaction [the compound results in increased expression of CXCL8 mRNA] (PMID 34520756)
- SB 203580 inhibits the reaction [the compound results in increased secretion of CXCL8 protein] (PMID 23670201)
- SC 514 inhibits the reaction [the compound analog results in increased secretion of CXCL8 protein] (PMID 28108387)
- Selegiline inhibits the reaction [the compound analog results in increased secretion of CXCL8 protein] (PMID 28108387)
- the compound inhibits the reaction [Poly I-C results in increased secretion of CXCL8 protein] (PMID 35817128)
- [the compound results in increased abundance of Air Pollutants] which results in decreased expression of CXCL8 mRNA (PMID 38245732)
- the compound results in increased expression of and results in increased secretion of CXCL8 protein (PMID 28572013)
- [the compound results in increased abundance of Air Pollutants] which results in increased expression of CYB5D1 mRNA (PMID 38245732)
- Decitabine inhibits the reaction [the compound results in decreased expression of CYB5R2 mRNA] (PMID 21095227)
- [the compound results in increased abundance of Air Pollutants] which results in decreased expression of CYCS mRNA (PMID 38245732)
- kaempferol inhibits the reaction [the compound results in increased expression of CYP1A1 mRNA] (PMID 17012224)
- kaempferol inhibits the reaction [the compound results in increased expression of CYP1A1 protein] (PMID 17012224)
- the compound affects the reaction [CYP1A2 gene polymorphism affects the metabolism of Clozapine] (PMID 16044115)
- the compound promotes the reaction [CYP1A2 protein results in increased metabolism of Clozapine] (PMID 16044115)
- [the compound results in increased abundance of Air Pollutants] which results in decreased expression of CYP24A1 mRNA (PMID 38245732)
- [the compound results in increased abundance of Air Pollutants] which results in increased expression of CYP26A1 mRNA (PMID 38245732)
- [[Coal results in increased abundance of the compound] which results in increased abundance of Air Pollutants] which results in increased expression of CYP2B7P mRNA (PMID 26468118)
- the compound affects the reaction [Toluene affects the methylation of CYP2E1 promoter] (PMID 25963742)
- the compound inhibits the reaction [CYP2E1 protein affects the metabolism of Styrene] (PMID 16125881)
- [[Coal results in increased abundance of the compound] which results in increased abundance of Air Pollutants] which results in decreased expression of CYP2R1 mRNA (PMID 26468118)
- [the compound results in increased abundance of Air Pollutants] which results in increased expression of CYP2S1 mRNA (PMID 38245732)
- Decitabine inhibits the reaction [the compound results in decreased expression of CYP3A5 mRNA] (PMID 21095227)
- [the compound results in increased abundance of Air Pollutants] which results in increased expression of CYP4B1 mRNA (PMID 38245732)
- [the compound results in increased abundance of Air Pollutants] which results in decreased expression of CYP4X1 mRNA (PMID 38245732)
- [the compound results in increased abundance of Air Pollutants] which results in decreased expression of CYTB mRNA (PMID 38245732)
- [the compound results in increased abundance of Air Pollutants] which results in increased expression of CYTH2 mRNA (PMID 38245732)
- [the compound results in increased abundance of Air Pollutants] which results in decreased expression of DAPK1 mRNA (PMID 38245732)
- [the compound results in increased abundance of Air Pollutants] which results in increased expression of DAW1 mRNA (PMID 38245732)
- [the compound results in increased abundance of Air Pollutants] which results in decreased expression of DAXX mRNA (PMID 38245732)
- [the compound results in increased abundance of Air Pollutants] which results in increased expression of DAZAP2 mRNA (PMID 38245732)
- [the compound results in increased abundance of Air Pollutants] which results in increased expression of DBF4 mRNA (PMID 38245732)
- [the compound results in increased abundance of Air Pollutants] which results in increased expression of DBNDD1 mRNA (PMID 38245732)
- [[Coal results in increased abundance of the compound] which results in increased abundance of Air Pollutants] which results in decreased expression of DCAF8 mRNA (PMID 26468118)
- [the compound results in increased abundance of Air Pollutants] which results in decreased expression of DCBLD2 mRNA (PMID 38245732)
- [the compound results in increased abundance of Air Pollutants] which results in increased expression of DCDC2B mRNA (PMID 38245732)
- [the compound results in increased abundance of Air Pollutants] which results in decreased expression of DCP2 mRNA (PMID 38245732)
- [the compound results in increased abundance of Air Pollutants] which results in decreased expression of DDT mRNA (PMID 38245732)
- [the compound results in increased abundance of Air Pollutants] which results in increased expression of DDX39A mRNA (PMID 38245732)
- [[Coal results in increased abundance of the compound] which results in increased abundance of Air Pollutants] which results in decreased expression of DDX47 mRNA (PMID 26468118)
- [the compound results in increased abundance of Air Pollutants] which results in decreased expression of DDX60 mRNA (PMID 38245732)
- [the compound results in increased abundance of Air Pollutants] which results in decreased expression of DEFB1 mRNA (PMID 38245732)
- [the compound results in increased abundance of Air Pollutants] which results in decreased expression of DEFB4A mRNA (PMID 38245732)
- [the compound results in increased abundance of Air Pollutants] which results in decreased expression of DEFB4B mRNA (PMID 38245732)
- [the compound results in increased abundance of Air Pollutants] which results in increased expression of DEGS2 mRNA (PMID 38245732)
- [the compound results in increased abundance of Air Pollutants] which results in increased expression of DENND6B mRNA (PMID 38245732)
- [[Coal results in increased abundance of the compound] which results in increased abundance of Air Pollutants] which results in decreased expression of DERL2 mRNA (PMID 26468118)
- [the compound results in increased abundance of Air Pollutants] which results in increased expression of DERL3 mRNA (PMID 38245732)
- [the compound results in increased abundance of Air Pollutants] which affects the expression of DGKH mRNA (PMID 38245732)
- [the compound results in increased abundance of Air Pollutants] which results in decreased expression of DHCR24 mRNA (PMID 38245732)
- [the compound results in increased abundance of Air Pollutants] which results in increased expression of DHCR7 mRNA (PMID 38245732)
- [the compound results in increased abundance of Air Pollutants] which results in increased expression of DHRS7B mRNA (PMID 38245732)
- [the compound results in increased abundance of Air Pollutants] which results in increased expression of DICER1-AS1 mRNA (PMID 38245732)
- Decitabine inhibits the reaction [the compound results in decreased expression of DISC1 mRNA] (PMID 21095227)
- [the compound results in increased abundance of Air Pollutants] which results in increased expression of DLG5-AS1 mRNA (PMID 38245732)
- [the compound results in increased abundance of Air Pollutants] which results in decreased expression of DMXL1 mRNA (PMID 38245732)
- [the compound results in increased abundance of Air Pollutants] which results in increased expression of DNAAF1 mRNA (PMID 38245732)
- [the compound results in increased abundance of Air Pollutants] which results in increased expression of DNAAF11 mRNA (PMID 38245732)
- [the compound results in increased abundance of Air Pollutants] which results in increased expression of DNAAF3 mRNA (PMID 38245732)
- [the compound results in increased abundance of Air Pollutants] which results in increased expression of DNAAF4 mRNA (PMID 38245732)
- [the compound results in increased abundance of Air Pollutants] which results in increased expression of DNAAF4-CCPG1 mRNA (PMID 38245732)
- [the compound results in increased abundance of Air Pollutants] which results in increased expression of DNAAF5 mRNA (PMID 38245732)
- [the compound results in increased abundance of Air Pollutants] which results in increased expression of DNAAF6 mRNA (PMID 38245732)
- [the compound results in increased abundance of Air Pollutants] which results in increased expression of DNAAF8 mRNA (PMID 38245732)
- [the compound results in increased abundance of Air Pollutants] which results in increased expression of DNAH10 mRNA (PMID 38245732)
- [the compound results in increased abundance of Air Pollutants] which results in increased expression of DNAH11 mRNA (PMID 38245732)
- [the compound results in increased abundance of Air Pollutants] which results in increased expression of DNAH12 mRNA (PMID 38245732)
- [the compound results in increased abundance of Air Pollutants] which results in increased expression of DNAH3 mRNA (PMID 38245732)
- [the compound results in increased abundance of Air Pollutants] which results in increased expression of DNAH5 mRNA (PMID 38245732)
- [the compound results in increased abundance of Air Pollutants] which results in increased expression of DNAH6 mRNA (PMID 38245732)
- [the compound results in increased abundance of Air Pollutants] which results in increased expression of DNAH7 mRNA (PMID 38245732)
- [the compound results in increased abundance of Air Pollutants] which results in increased expression of DNAH9 mRNA (PMID 38245732)
- [the compound results in increased abundance of Air Pollutants] which results in increased expression of DNAI1 mRNA (PMID 38245732)
- [the compound results in increased abundance of Air Pollutants] which results in increased expression of DNAI2 mRNA (PMID 38245732)
- [the compound results in increased abundance of Air Pollutants] which results in increased expression of DNAI3 mRNA (PMID 38245732)
- [the compound results in increased abundance of Air Pollutants] which results in increased expression of DNAI4 mRNA (PMID 38245732)
- [the compound results in increased abundance of Air Pollutants] which results in increased expression of DNAI7 mRNA (PMID 38245732)
- [the compound results in increased abundance of Air Pollutants] which results in increased expression of DNAJB13 mRNA (PMID 38245732)
- [[Coal results in increased abundance of the compound] which results in increased abundance of Air Pollutants] which results in decreased expression of DNAJB4 mRNA (PMID 26468118)
- [the compound results in increased abundance of Air Pollutants] which results in decreased expression of DNAJC15 mRNA (PMID 38245732)
- [[Coal results in increased abundance of the compound] which results in increased abundance of Air Pollutants] which results in decreased expression of DNAJC17 mRNA (PMID 26468118)
- [the compound results in increased abundance of Air Pollutants] which results in increased expression of DNALI1 mRNA (PMID 38245732)
- [the compound results in increased abundance of Air Pollutants] which results in decreased expression of DNM1L mRNA (PMID 38245732)
- [the compound results in increased abundance of Air Pollutants] which results in increased expression of DNM2 mRNA (PMID 38245732)
- [the compound results in increased abundance of Air Pollutants] which results in increased expression of DOC2A mRNA (PMID 38245732)
- [the compound results in increased abundance of Air Pollutants] which results in increased expression of DPCD mRNA (PMID 38245732)
- [[Coal results in increased abundance of the compound] which results in increased abundance of Air Pollutants] which results in increased expression of DPF3 mRNA (PMID 26468118)
- [the compound results in increased abundance of Air Pollutants] which affects the expression of DPH1 mRNA (PMID 38245732)
- [the compound results in increased abundance of Air Pollutants] which results in decreased expression of DPYD mRNA (PMID 38245732)
- [the compound results in increased abundance of Air Pollutants] which results in increased expression of DPYSL3 mRNA (PMID 38245732)
- [the compound results in increased abundance of Air Pollutants] which results in increased expression of DRC1 mRNA (PMID 38245732)
- [the compound results in increased abundance of Air Pollutants] which results in increased expression of DRC10 mRNA (PMID 38245732)
- [the compound results in increased abundance of Air Pollutants] which results in increased expression of DRC12 mRNA (PMID 38245732)
- [the compound results in increased abundance of Air Pollutants] which results in increased expression of DRC2 mRNA (PMID 38245732)
- [the compound results in increased abundance of Air Pollutants] which results in increased expression of DRC3 mRNA (PMID 38245732)
- [the compound results in increased abundance of Air Pollutants] which results in increased expression of DRC7 mRNA (PMID 38245732)
- [the compound results in increased abundance of Air Pollutants] which results in increased expression of DRC8 mRNA (PMID 38245732)
- [the compound results in increased abundance of Air Pollutants] which results in increased expression of DRC9 mRNA (PMID 38245732)
- [the compound results in increased abundance of Air Pollutants] which results in decreased expression of DSC2 mRNA (PMID 38245732)
- Decitabine inhibits the reaction [the compound results in decreased expression of DSP mRNA] (PMID 21095227)
- [the compound results in increased abundance of Air Pollutants] which results in decreased expression of DTD2 mRNA (PMID 38245732)
- [the compound results in increased abundance of Air Pollutants] which results in increased expression of DTHD1 mRNA (PMID 38245732)
- [the compound results in increased abundance of Air Pollutants] which results in decreased expression of DTX3L mRNA (PMID 38245732)
- [the compound results in increased abundance of Air Pollutants] which results in increased expression of DUSP14 mRNA (PMID 38245732)
- [the compound results in increased abundance of Air Pollutants] which results in increased expression of DUSP18 mRNA (PMID 38245732)
- [the compound results in increased abundance of Air Pollutants] which results in decreased expression of DUSP23 mRNA (PMID 38245732)
- [[Coal results in increased abundance of the compound] which results in increased abundance of Air Pollutants] which results in decreased expression of DUSP3 mRNA (PMID 26468118)
- [the compound results in increased abundance of Air Pollutants] which results in decreased expression of DUT mRNA (PMID 38245732)
- [the compound results in increased abundance of Air Pollutants] which results in increased expression of DYDC2 mRNA (PMID 38245732)
- [the compound results in increased abundance of Air Pollutants] which results in increased expression of DYNC2H1 mRNA (PMID 38245732)
- [the compound results in increased abundance of Air Pollutants] which results in increased expression of DYNC2I1 mRNA (PMID 38245732)
- [the compound results in increased abundance of Air Pollutants] which results in increased expression of DYNC2I2 mRNA (PMID 38245732)
- [the compound results in increased abundance of Air Pollutants] which results in increased expression of DYNC2LI1 mRNA (PMID 38245732)
- [the compound results in increased abundance of Air Pollutants] which results in increased expression of DYNLRB2 mRNA (PMID 38245732)
- [the compound results in increased abundance of Air Pollutants] which results in increased expression of DYNLT2B mRNA (PMID 38245732)
- [the compound results in increased abundance of Air Pollutants] which results in increased expression of DYNLT4 mRNA (PMID 38245732)
- [the compound results in increased abundance of Air Pollutants] which results in increased expression of DYNLT5 mRNA (PMID 38245732)
- [the compound results in increased abundance of Air Pollutants] which results in increased expression of DZANK1 mRNA (PMID 38245732)
- [the compound results in increased abundance of Air Pollutants] which results in increased expression of DZIP1L mRNA (PMID 38245732)
- [the compound results in increased abundance of Air Pollutants] which results in increased expression of DZIP3 mRNA (PMID 38245732)
- [the compound results in increased abundance of Air Pollutants] which results in decreased expression of EBP mRNA (PMID 38245732)
- [the compound results in increased abundance of Air Pollutants] which results in decreased expression of ECHDC1 mRNA (PMID 38245732)
- [the compound results in increased abundance of Air Pollutants] which results in increased expression of EDC4 mRNA (PMID 38245732)
- [the compound results in increased abundance of Air Pollutants] which results in decreased expression of EEF1E1 mRNA (PMID 38245732)
- [the compound results in increased abundance of Air Pollutants] which results in decreased expression of EEIG2 mRNA (PMID 38245732)
- [the compound results in increased abundance of Air Pollutants] which results in increased expression of EFCAB10 mRNA (PMID 38245732)
- [the compound results in increased abundance of Air Pollutants] which results in increased expression of EFCAB11 mRNA (PMID 38245732)
- [the compound results in increased abundance of Air Pollutants] which results in increased expression of EFCAB12 mRNA (PMID 38245732)
- [the compound results in increased abundance of Air Pollutants] which results in increased expression of EFEMP1 mRNA (PMID 38245732)
- [the compound results in increased abundance of Air Pollutants] which results in increased expression of EFHB mRNA (PMID 38245732)
- [the compound results in increased abundance of Air Pollutants] which results in increased expression of EFHC1 mRNA (PMID 38245732)
- [the compound results in increased abundance of Air Pollutants] which results in increased expression of EFHC2 mRNA (PMID 38245732)
- [[Coal results in increased abundance of the compound] which results in increased abundance of Air Pollutants] which results in decreased expression of EFNA5 mRNA (PMID 26468118)
- [the compound results in increased abundance of Air Pollutants] which results in decreased expression of EFR3A mRNA (PMID 38245732)
- EGFR mutant form affects the susceptibility to the compound (PMID 24055406)
- [the compound results in increased abundance of Particulate Matter] which results in increased phosphorylation of EGFR protein (PMID 31944254)
- [the compound results in increased abundance of Air Pollutants] which results in increased expression of EGLN1 mRNA (PMID 38245732)
- [the compound results in increased abundance of Air Pollutants] which results in decreased expression of EGLN2 mRNA (PMID 38245732)
- [the compound results in increased abundance of Air Pollutants] which results in increased expression of EGLN3 mRNA (PMID 38245732)
- [the compound results in increased abundance of Air Pollutants] which results in decreased expression of EHBP1L1 mRNA (PMID 38245732)
- [the compound results in increased abundance of Air Pollutants] which results in decreased expression of EID1 mRNA (PMID 38245732)
- [the compound results in increased abundance of Air Pollutants] which results in decreased expression of EID2 mRNA (PMID 38245732)
- [the compound results in increased abundance of Air Pollutants] which results in increased expression of EIF2B1 mRNA (PMID 38245732)
- [the compound results in increased abundance of Air Pollutants] which results in increased expression of EIF3B mRNA (PMID 38245732)
- [the compound results in increased abundance of Air Pollutants] which results in increased expression of EIF3D mRNA (PMID 38245732)
- [the compound results in increased abundance of Air Pollutants] which results in decreased expression of EIF4E3 mRNA (PMID 38245732)
- [the compound results in increased abundance of Air Pollutants] which results in increased expression of EIF4ENIF1 mRNA (PMID 38245732)
- [the compound results in increased abundance of Air Pollutants] which results in increased expression of EIF4G3 mRNA (PMID 38245732)
- [the compound results in increased abundance of Air Pollutants] which results in increased expression of ELAPOR1 mRNA (PMID 38245732)
- [the compound results in increased abundance of Air Pollutants] which results in increased expression of ELF3 mRNA (PMID 38245732)
- [the compound results in increased abundance of Air Pollutants] which results in decreased expression of ELK4 mRNA (PMID 38245732)
- [the compound results in increased abundance of Air Pollutants] which results in increased expression of ELOVL1 mRNA (PMID 38245732)
- Decitabine inhibits the reaction [the compound results in decreased expression of ELOVL2 mRNA] (PMID 21095227)
- [[Coal results in increased abundance of the compound] which results in increased abundance of Air Pollutants] which results in decreased expression of ELOVL4 mRNA (PMID 26468118)
- [the compound results in increased abundance of Air Pollutants] which results in increased expression of EML1 mRNA (PMID 38245732)
- [the compound results in increased abundance of Air Pollutants] which results in increased expression of ENDOG mRNA (PMID 38245732)
- [the compound results in increased abundance of Air Pollutants] which results in increased expression of ENKUR mRNA (PMID 38245732)
- [the compound results in increased abundance of Air Pollutants] which results in increased expression of ENO1 mRNA (PMID 38245732)
- [[Coal results in increased abundance of the compound] which results in increased abundance of Air Pollutants] which results in increased expression of EP400 mRNA (PMID 26468118)
- [the compound results in increased abundance of Air Pollutants] which results in decreased expression of EPB41L5 mRNA (PMID 38245732)
- [[Coal results in increased abundance of the compound] which results in increased abundance of Air Pollutants] which results in decreased expression of EPGN mRNA (PMID 26468118)
- [the compound results in increased abundance of Particulate Matter] which results in increased expression of EPGN mRNA (PMID 31944254)
- [the compound results in increased abundance of Air Pollutants] which results in increased expression of EPHX1 mRNA (PMID 38245732)
- [the compound results in increased abundance of Air Pollutants] which results in increased expression of EPPIN mRNA (PMID 38245732)
- [the compound results in increased abundance of Air Pollutants] which results in decreased expression of ERAP2 mRNA (PMID 38245732)
- [the compound results in increased abundance of Air Pollutants] which results in increased expression of ERCC1 mRNA (PMID 38245732)
- [the compound results in increased abundance of Air Pollutants] which results in decreased expression of EREG mRNA (PMID 38245732)
- [the compound results in increased abundance of Air Pollutants] which results in increased expression of ERGIC3 mRNA (PMID 38245732)
- [the compound results in increased abundance of Air Pollutants] which results in increased expression of ERICH2 mRNA (PMID 38245732)
- [the compound results in increased abundance of Air Pollutants] which results in increased expression of ERICH3 mRNA (PMID 38245732)
- [the compound results in increased abundance of Air Pollutants] which results in increased expression of ERLN mRNA (PMID 38245732)
- [the compound results in increased abundance of Air Pollutants] which results in increased expression of ESPN mRNA (PMID 38245732)
- [the compound results in increased abundance of Air Pollutants] which results in increased expression of EVL mRNA (PMID 38245732)
- [the compound results in increased abundance of Air Pollutants] which results in increased expression of EWSR1 mRNA (PMID 38245732)
- [the compound results in increased abundance of Air Pollutants] which results in decreased expression of EXT2 mRNA (PMID 38245732)
- the compound analog promotes the reaction [EZH2 protein binds to MIR218-1 promoter] (PMID 25526925)
- [the compound results in increased abundance of Air Pollutants] which results in increased expression of FADS2 mRNA (PMID 38245732)

Compound: Smoke (MeSH D012906)
